Oligopeptide transporter 1 (OPT1, YJL212C, UniProt P40897); also called High affinity glutathione transporter 1

Organism: Saccharomyces cerevisiae S288C
Location: Cell membrane; Multi-pass membrane protein
General function: Involved in transmembrane transport
Specific function: High affinity transporter for glutathione. Also transports tetra- and pentapeptides like the opioids leucine enkephalin (Tyr-Gly-Gly-Phe-Leu) and methionine enkephalin (Tyr- Gly-Gly_Phe-Met) across the cell membrane

Metabolites
Glutathione

Gene Ontology
Process: transmembrane transport; establishment of localization; transport

References
PMID 7725802, PMID 8641269, PMID 10652283, PMID 10788431, PMID 14562106, PMID 16847258, PMID 18407956